EC 4.2.1.181: 3-carboxymethyl-3-hydroxy-acyl-[ACP] dehydratase

Other names: 3-carboxymethyl-3-hydroxy-acyl-[acyl-carrier protein] dehydratase
Class: Lyases (EC 4.-.-.-) > Carbon-oxygen lyases (EC 4.2.-.-) > Hydro-lyases (EC 4.2.1.-)
Reaction catalysed:
- a 3-carboxymethyl-3-hydroxyacyl-[ACP] = a 4-carboxy-3-alkylbut-(2E)-enoyl-[ACP] + H2O
Rhea reactions: a 3-carboxymethyl-3-hydroxyacyl-[ACP] = a 4-carboxy-3-alkylbut-(2E)-enoyl-[ACP] + H2O (RHEA:78995)
Comments:
- This family of enzymes participates in a process that introduces a methyl branch into nascent polyketide products.
- The process begins with EC 4.1.1.124 which converts the common extender unit malonyl-[ACP] to acetyl-[ACP]. The enzyme is a mutated form of a ketosynthase enzyme, in which a Cys residue in the active site is modified to a Ser residue, leaving the decarboxylase function intact, but nulifying the ability of the enzyme to form a carbon-carbon bond.
- Next, EC 2.3.3.22 utilizes the acetyl group to introduce the branch at the beta position of 3-oxoacyl intermediates attached to a polyketide synthase, forming a 3-hydroxy-3-carboxymethyl intermediate.
- This is followed by dehydration catalyzed by EC 4.2.1.181 (often referred to as an ECH1 domain) leaving a 3-carboxymethyl group and forming a double bond between the alpha and beta carbons.
- The process concludes with decarboxylation catalyzed by EC 4.1.1.125 (often referred to as an ECH2 domain) leaving a methyl branch at the beta carbon.
- The enzymes are usually encoded by a cluster of genes referred to as an "HMGS cassette", based on the similarity of the key enzyme to EC 2.3.3.10. cf. EC 4.2.1.18.
